Reaction: UDP-N-acetyl-alpha-D-galactosamine (MNXM1100890) + diphosphate (MNXM11) = UTP (MNXM1101474) + N-acetyl-alpha-D-galactosamine 1-phosphate (MNXM1105799) + H(+) (MNXM1)
Mass and charge balanced.
Compounds:
- UDP-N-acetyl-alpha-D-galactosamine (MNXM1100890; chebi:67138), C17H25N3O17P2, charge -2, SMILES CC(=O)N[C@H]1[C@@H](OP(=O)([O-])OP(=O)([O-])OC[C@H]2O[C@@H](N3C=CC(=O)NC3=O)[C@H](O)[C@@H]2O)O[C@H](CO)[C@H](O)[C@@H]1O
- diphosphate (MNXM11; chebi:33019), HO7P2, charge -3, SMILES [H]OP(=O)([O-])OP(=O)([O-])[O-]
- UTP (MNXM1101474; chebi:46398), C9H11N2O15P3, charge -4, SMILES O=C1C=CN([C@@H]2O[C@H](COP(=O)([O-])OP(=O)([O-])OP(=O)([O-])[O-])[C@@H](O)[C@H]2O)C(=O)N1
- N-acetyl-alpha-D-galactosamine 1-phosphate (MNXM1105799; chebi:61970), C8H14NO9P, charge -2, SMILES CC(=O)N[C@H]1[C@@H](OP(=O)([O-])[O-])O[C@H](CO)[C@H](O)[C@@H]1O
- H(+) (MNXM1; mnx:PROTON), H, charge 1, SMILES [H+]

The same reaction in each source database:
- BiGG: Diphosphate + UDP-N-acetyl-D-galactosamine = H+ + UTP C9H11N2O15P3 + N-Acetyl-D-galactosamine 1-phosphate
- KEGG: UTP + N-Acetyl-alpha-D-galactosamine 1-phosphate <=> Diphosphate + UDP-N-acetyl-D-galactosamine
- MetaCyc: UTP + N-acetyl-alpha-D-galactosamine 1-phosphate + H+ => diphosphate + UDP-N-acetyl-alpha-D-galactosamine
- Rhea: N-acetyl-alpha-D-galactosamine 1-phosphate + UTP + H(+) = UDP-N-acetyl-alpha-D-galactosamine + diphosphate
- SABIO-RK: UTP + N-Acetyl-D-galactosamine 1-phosphate = Diphosphate + UDP-N-acetyl-D-galactosamine
- ModelSEED: UTP + N-Acetyl-D-galactosamine 1-phosphate = PPi + UDP-N-acetyl-D-galactosamine
- ModelSEED: UTP + N-Acetyl-D-galactosamine 1-phosphate = PPi + UDP-GalNAc
- VMH: h + N-Acetyl-D-galactosamine 1-phosphate + UTP => Diphosphate + UDP-N-acetyl-D-galactosamine(2-)

Names: UDP-N-acetylgalactosamine diphosphorylase; UTP:N-acetyl-alpha-D-galactosamine-1-phosphate uridylyltransferase; UTP-monosaccharide-1-phosphate uridylyltransferase; 2.7.7.64-RXN.c.metaexp.CPD-7246_UDP-N-ACETYL-GALACTOSAMINE; PsUSP; UDP-sugar pyrophosphorylase; UDP-N-acetylglucosamine diphosphorylase
EC numbers: 2.7.7.23 (UDP-N-acetylglucosamine diphosphorylase); 2.7.7.64 (UTP-monosaccharide-1-phosphate uridylyltransferase); 2.7.7.83 (UDP-N-acetylgalactosamine diphosphorylase)
Source identifiers: BiGG UAGALDP, KEGG R10183, MetaCyc RXN-13760, Rhea 34363, SABIO-RK 13346, ModelSEED rxn17713, ModelSEED rxn40781, VMH UAGALDP
MetaNetX MNXR146650
